Increase, Hyperplasia (glandular epithelial cells of endometrium) leads to Genomic instability
Key event relationship 2972, AOP-Wiki
Upstream event: Increase, Hyperplasia (glandular epithelial cells of endometrium)
Downstream event: Genomic instability

Life stages: All life stages

Part of:
- Activation of uterine estrogen receptor-alfa leading to endometrial adenocarcinoma, via epigenetic modulation (AOP 503)

Description:
Enhanced proliferation (pathologic hyperplasia) can promote carcinogenesis by different means. Increase in mitotic activity increases the probability of mutations, as the activation of cell cycle reduces the G1 phase, a phase in which the repair systems are involved (Casarett and Doulls, 2008; Felsher et al. 1999). In addition, during cell division the DNA doubles and become unpacked, thus increasing the target size for mutagenic chemicals (Casarett and Doulls, 2008). Moreover, in case of increased proliferation proto-oncogenes are overexpressed (Feitelson et al. 2015).
Genomic mutations promoting further proliferation are positively selected from among the expanded cells, resulting in the accumulation of mutational errors and moving the organism further towards cancer. In particular, endometrial hyperplasia is a frequent precursor of endometrial carcinoma (Stopper et al. 2003). Endometrial hyperplasia sharing specific acquired genetic alterations in oncogenic genes supports its malignant potential (Robbins and Cotran, 2015).

Biological plausibility:
Fidelity of DNA replication is guarantee by cell cycle checkpoints, regulatory pathways that monitor order and timing of the cell cycle. Checkpoints represent a stop in cell cycle to allow DNA repair and favour the transcriptions of genes that facilitate repair (Elledge 1996). DNA damage triggers G1/S and G2/S checkpoints to prevent cells from replicating damaged DNA and dividing with damaged DNA respectively (Swift et al. 2016). Enhanced mitotic activity is leading to the shortening of the G1 phase which leads to a reduced time available for DNA repair before replication leading to genomic instability (Casarett and Doulls, 2008).
Microsatellite instability (MI) characterizes 20% of endometrial hyperplasia associated with endometrioid (type I) cancers (atypical hyperplasia) (Sherman, 200). Microsatellites are short tract of repetitive DNA units, usually non-coding but predisposing to DNA replication errors, whose length is maintained by DNA repair in normal cells but is lost in atypical endometrial hyperplasia leading to MI. Occurrence of an altered length of these repetitive sequences is considered a marker of mismatch repair mechanism that could result in increased spontaneous mutation rates (Loeb, 1998).

Empirical evidence:
All animal studies dealing with gene mutations falls in Tier 3 and has been excluded.
Estrogens - Empirical data correlating human exposure to unopposed estrogen administration and increased hyperplasia are available from multicenter, randomized, double -masked, placebo-controlled trial (The Writing Group for the PEPI Trial 1996). The effects of hormone replacement therapy on endometrial histology in postmenopausal women were investigated on 596 patients exposed to 0.625 mg conjugated equine estrogens (CEE) per os once a day for 3 years. An increased incidence of simple, complex or atypical hyperplasia was observed in CEE patients than placebo (27.7 vs. 0.8%, 22.7 vs. 0.8%, and 11.8 vs. 0%, respectively). Incidence of hyperplasia was 21, 24, and 17% in the first, second, and third years, respectively (The Writing Group for the PEPI Trial, 1996). Estrogen- induced increase of hyperplasia is dose and time dependent. As such, 0.3 mg esterified estrogens per os once a day for 2 years did not result in increased hyperplasia compared to placebo (Genant et al. 1997) but increased nine- fold endometrial cancer when administered for 8 years (Cushing et al., 1998). The incidence of hyperplasia increased to 28% in patients who received 0.625 mg of CEE to reach 53% in patients who received 1.25 mg of esterified estrogens for 2 years (Genant et al. 1997).
Plasma E2 levels dose-dependently increased after administration of esterified estrogens 0.3, 0.625 and 1.25 mg/day, reaching 28.67+2.8, 43.3 + 2.9 and 64 + 7.6 pg/ml after 12 months, respectively. These levels do not significantly change when measured at 18 and 24 months of exposure (Genant et al. 1997).
Robbins and Cotran 2015 – Mutations in the tumor suppressor gene PTEN, leading to loss of function, are found in 20% hyperplasia with and without atypia and in 30-80% endometrioid adenocarcinomas. Other mutations characterising endometrial hyperplasia are KRAS, found in approximately 25% of cases and DNA mismatch repair genes in about 20% of sporadic tumors.
Tamoxifen – Simple endometrial hyperplasia (significant at the glandular epithelium) was diagnosed in 18 out of 20 post-menopausal women randomly assigned to TAM group (20 mg/d, 21d) compared to 2 out of 20 controls (Tregon et al. 2003). A different study observed an increase of K-ras mutation in the endometrium of post-menopausal women under TAM (20mg/d) as adjuvant hormonal treatment after undergoing surgery for breast cancer (Hachisuga et al. 2005). The prensence of K-ras mutation was significantly influenced by the duration of TAM treatment. In 62 postmenopausal-amenorrheic patients, K-ras mutation was found in 15.8% of patients with less than 23 months of TAM treatment, in 61.5% of 26 patients with 24 – 47 months of TAM treatment and in 52.9% of patients with more than 48 months of TAM treatment (Hachisuga et al. 2005).

Uncertainties and inconsistencies:
Estradiol and PTEN mutation leading to uterine adenocarcinoma in rodents - After a systematic review addressing the accumulation of mutation as KE in a search strategy to define uterine adenocarcinoma, the effect for this KER was judged INADEQUATE EVIDENCE, since tier 3 studies only with paucity of data were available

Quantitative understanding:
A quantitative linkage between Increased proliferation (hyperplasia) and accumulation of mutation after estradiol exposure is lacking. TAM 20mg/d increased the incidence of simple endometrial hyperplasia after 21d of administration and K-ras mutation in the endometrium after 23 to 47 mo of treatment in post-menopausal women.

References:
Casarett, L. J., Doull, J., & Klaassen, C. D. (2008). Casarett and Doull's toxicology: The basic science of poisons. New York: McGraw-Hill Medical Pub. Division.
Elledge SJ. Cell cycle checkpoints: preventing an identity crisis. Science. 1996 Dec 6;274(5293):1664-72. doi: 10.1126/science.274.5293.1664. PMID: 8939848.
Feitelson MA, Arzumanyan A, Kulathinal RJ, Blain SW, Holcombe RF, Mahajna J, Marino M, Martinez-Chantar ML, Nawroth R, Sanchez-Garcia I, Sharma D, Saxena NK, Singh N, Vlachostergios PJ, Guo S, Honoki K, Fujii H, Georgakilas AG, Bilsland A, Amedei A, Niccolai E, Amin A, Ashraf SS, Boosani CS, Guha G, Ciriolo MR, Aquilano K, Chen S, Mohammed SI, Azmi AS, Bhakta D, Halicka D, Keith WN, Nowsheen S. Sustained proliferation in cancer: Mechanisms and novel therapeutic targets. Semin Cancer Biol. 2015 Dec;35 Suppl(Suppl):S25-S54. Doi: 10.1016/j.semcancer.2015.02.006.
Felsher, D. W., & Bishop, J. M. (1999). Transient excess of MYC activity can elicit genomic instability and tumorigenesis. Proceedings of the National Academy of Sciences of the United States of America, 96(7), 3940–3944. https://doi.org/10.1073/pnas.96.7.3940
Genant HK, Lucas J, Weiss S, Akin M, Emkey R, McNaney-Flint H, et al. (1997). Low-dose esterified estrogen therapy: effects on bone, plasma estradiol concentrations, endometrium, and lipid levels. Estratab/Osteoporosis Study Group. Arch Intern Med 157:2609–2615.
Hachisuga T, Tsujioka H, Horiuchi S, Udou T, Emoto M, Kawarabayashi T. K-ras mutation in the endometrium of tamoxifen-treated breast cancer patients, with a comparison of tamoxifen and toremifene. Br J Cancer. 2005 Mar 28;92(6):1098-103. doi: 10.1038/sj.bjc.6602456. PMID: 15756272; PMCID: PMC2361944.
Loeb LA. Microsatellite instability: marker of a mutator phenotype in cancer. Cancer Res 1994;54:5059–63.
Robbins, S. L. & Cotran, R. S. (2015). Robbins and Cotran pathologic basis of disease (9th ed), Kumar V., Abbas A., Aster JC editors, Philadelphia, PA: Saunders/Elsevier.
Sherman ME. Theories of endometrial carcinogenesis: a multidisciplinary approach. Mod Pathol 2000; 13:295–308
Stopper H, Schmitt E, Gregor C, Mueller SO, Fischer WH. Increased cell proliferation is associated with genomic instability: elevated micronuclei frequencies in estradiol-treated human ovarian cancer cells. Mutagenesis. 2003 May;18(3):243-7. doi: 10.1093/mutage/18.3.243.
Swift L.H., R.M. Golsteyn, Chapter 22 - The Relationship Between Checkpoint Adaptation and Mitotic Catastrophe in Genomic Changes in Cancer Cells, Editor(s): Igor Kovalchuk, Olga Kovalchuk, Genome Stability, Academic Press, 2016, Pages 373-389, ISBN 9780128033098, https://doi.org/10.1016/B978-0-12-803309-8.00022-7.
The Writing Group for the PEPI Trial (1996). Effects of hormone replace- ment therapy on endometrial histology in postmenopausal women. The Postmenopausal Estrogen/Progestin Interventions (PEPI) trial. JAMA 275:370–375.
Tregón ML, Blümel JE, Tarín JJ, Cano A. The early response of the postmenopausal endometrium to tamoxifen: expression of estrogen receptors, progesterone receptors, and Ki-67 antigen. Menopause. 2003 Mar-Apr;10(2):154-9. doi: 10.1097/00042192-200310020-00007. PMID: 12627041.